MNXR148787: phosphatidylcholine:retinol-(cellular-retinol-binding-protein) O-acyltransferase

Reaction: 2-Acyl-sn-glycero-3-phosphocholine (MNXM1108088) + Retinyl-ester-(cellular-retinol-binding-protein) (MNXM165114) = all-trans-retinol (MNXM1363773) + phosphatidylcholine(1+) (MNXM726687)
Not balanced or not checked.
Compounds:
- 2-Acyl-sn-glycero-3-phosphocholine (MNXM1108088; keggC:C04233), C9H20NO7P*, charge 1, SMILES [*]C(=O)O[C@H](CO)COP(=O)(O)OCC[N+](C)(C)C
- Retinyl-ester-(cellular-retinol-binding-protein) (MNXM165114; keggC:C04680), C21H29O2*, charge 0, SMILES [*]C(=O)OC/C=C(C)/C=C/C=C(C)/C=C/C1=C(C)CCCC1(C)C
- all-trans-retinol (MNXM1363773; chebi:17336), C20H30O, charge 0, SMILES CC1=C(/C=C/C(C)=C/C=C/C(C)=C/CO)C(C)(C)CCC1
- phosphatidylcholine(1+) (MNXM726687; chebi:49183), C10H19NO8P*2, charge 1, SMILES [*]C(=O)OCC(COP(=O)(O)OCC[N+](C)(C)C)OC([*])=O
EC numbers: 2.3.1.135 (phosphatidylcholine--retinol O-acyltransferase)

The same reaction in each source database:
- KEGG R04514 (phosphatidylcholine:retinol-(cellular-retinol-binding-protein) O-acyltransferase): Phosphatidylcholine + Retinol-(cellular-retinol-binding-protein) <=> 2-Acyl-sn-glycero-3-phosphocholine + Retinyl-ester-(cellular-retinol-binding-protein)
